pathway: Tryptophan metabolism

ModelSEED model template for archaea, version 6. Each reaction is followed by the functional roles that bring it into a model.

3 O2 + 4 o-Aminophenol => 6 H2O + 2 Isophenoxazine (rxn00054; conditional)
H2O + L-Tryptophan => NH3 + Pyruvate + indol (rxn00473; conditional)
  requires: Tryptophanase (EC 4.1.99.1)
O2 + indol => 2-Formylaminobenzaldehyde (rxn01680; conditional)
H2O + O2 + L-Tryptophan => NH3 + H2O2 + Indolepyruvate (rxn00477; conditional)
S-Adenosyl-L-methionine + Indolepyruvate <=> S-Adenosyl-homocysteine + H+ + 3-Methylindolepyruvate (rxn01449; conditional)
O2 + L-Tryptophan => N-Formylkynurenine (rxn00478; conditional)
  requires: Tryptophan 2,3-dioxygenase (EC 1.13.11.11) OR Indoleamine 2,3-dioxygenase (EC 1.13.11.52) OR Tryptophan 2,3-dioxygenase (EC 1.13.11.11) homolog
H2O + N-Formylkynurenine <=> L-Alanine + H+ + Formylanthranilate (rxn02767; conditional)
H2O + Formylanthranilate <=> Formate + H+ + Anthranilate (rxn00729; conditional)
O2 + Anthranilate + Tetrahydrobiopterin => H2O + Dihydrobiopterin + 3-Hydroxyanthranilate (rxn01327; conditional)
O2 + 3-Hydroxyanthranilate => H+ + 2-Amino-3-carboxymuconate semialdehyde (rxn01927; conditional)
  requires: 3-hydroxyanthranilate 3,4-dioxygenase (EC 1.13.11.6)
2-Amino-3-carboxymuconate semialdehyde => H2O + Quinolinate (rxn02989; spontaneous)
  requires: 3-hydroxyanthranilate 3,4-dioxygenase (EC 1.13.11.6)
O2 + L-Tryptophan => H2O + CO2 + Indole-3-acetamide (rxn00479; conditional)
  requires: Tryptophan 2-monooxygenase (EC 1.13.12.3)
H2O + Indole-3-acetamide => NH3 + Indoleacetate (rxn02222; conditional)
  requires: Aliphatic amidase amiE (EC 3.5.1.4) OR Indoleacetamide hydrolase (EC 3.5.1.-) OR amidase (EC 3.5.1.4)
O2 + H+ + Indoleacetate => CO2 + 3-Methyldioxyindole (rxn02218; gapfilling)
O2 + L-Tryptophan + H+ => CO2 + NH3 + 3-Indoleglycolaldehyde (rxn00480; conditional)
2-Oxoglutarate + L-Tryptophan <=> L-Glutamate + Indolepyruvate (rxn00483; conditional)
H+ + Indolepyruvate => CO2 + Indoleacetaldehyde (rxn01450; conditional)
  requires: Indole-3-pyruvate decarboxylase (EC 4.1.1.74)
H2O + NAD + Indoleacetaldehyde <=> NADH + 2 H+ + Indoleacetate (rxn01937; conditional)
O2 + Indoleacetate => 2-Formaminobenzoylacetate (rxn02223; gapfilling)
L-Tryptophan + H+ => CO2 + Tryptamine (rxn00484; conditional)
  requires: Aromatic-L-amino-acid decarboxylase (EC 4.1.1.28)
H2O + O2 + Tryptamine => NH3 + H2O2 + Indoleacetaldehyde (rxn01564; conditional)
H2O + O2 + Indoleacetaldehyde => H2O2 + H+ + Indoleacetate (rxn11964; conditional)
O2 + Dihydroxyindole => CO2 + H+ + Anthranilate (rxn00724; conditional)
H2O + L-Kynurenine <=> L-Alanine + H+ + Anthranilate (rxn00728; conditional)
  requires: Kynureninase (EC 3.7.1.3)
O2 + L-Tryptophan + Tetrahydrobiopterin => H2O + Dihydrobiopterin + 5-Hydroxy-L-tryptophan (rxn01325; conditional)
2-Oxoglutarate + 5-Hydroxy-L-tryptophan <=> L-Glutamate + 5-Hydroxyindolepyruvate (rxn01947; conditional)
2-Oxoglutarate + L-Kynurenine <=> L-Glutamate + 4-(2-Aminophenyl)-2,4-dioxobutanoate (rxn01435; conditional)
2-Oxoglutarate + 3-Hydroxy-L-kynurenine <=> L-Glutamate + 4-(2-Amino-3-hydroxyphenyl)-2,4-dioxobutanoate (rxn02912; conditional)
NADPH + O2 + H+ + L-Kynurenine => H2O + NADP + 3-Hydroxy-L-kynurenine (rxn01438; conditional)
  requires: Kynurenine 3-monooxygenase (EC 1.14.13.9)
H2O + 3-Hydroxy-L-kynurenine => L-Alanine + H+ + 3-Hydroxyanthranilate (rxn01930; conditional)
  requires: Kynureninase (EC 3.7.1.3)
4 O2 + 2 3-Hydroxyanthranilate => 2 H2O2 + 2 H+ + 2 O2- + Cinnavalininate (rxn11962; conditional)
NAD + Indolelactate <=> NADH + H+ + Indolepyruvate (rxn01447; conditional)
NAD + Tryptophol <=> NADH + H+ + Indoleacetaldehyde (rxn01938; conditional)
NADP + Tryptophol <=> NADPH + H+ + Indoleacetaldehyde (rxn01939; conditional)
NADH + O2 + H+ + Kynurenate => NAD + 7,8-Dihydro-7,8-dihydroxykynurenate (rxn02463; conditional)
NAD + 7,8-Dihydro-7,8-dihydroxykynurenate <=> NADH + 7,8-Dihydroxykynurenate (rxn02328; conditional)
O2 + 7,8-Dihydroxykynurenate => H+ + 5-(3'-Carboxy-3'-oxopropenyl)-4,6-dihydroxypicolinate (rxn02329; conditional)
NADPH + H+ + 5-(3'-Carboxy-3'-oxopropenyl)-4,6-dihydroxypicolinate <=> NADP + 5-(3'-Carboxy-3'-oxopropyl)-4,6-dihydroxypicolinate (rxn03361; conditional)
NADPH + O2 + H+ + Kynurenate => NADP + 7,8-Dihydro-7,8-dihydroxykynurenate (rxn02464; conditional)
O2 + Acetylindoxyl => H2O + N-Acetylisatin (rxn02732; gapfilling)
H2O + NAD + 5-(2'-Formylethyl)-4,6-dihydroxypicolinate <=> NADH + 2 H+ + 5-(2'-Carboxyethyl)-4,6-dihydroxypicolinate (rxn03365; conditional)
H2O + NADP + 5-(2'-Formylethyl)-4,6-dihydroxypicolinate <=> NADPH + 2 H+ + 5-(2'-Carboxyethyl)-4,6-dihydroxypicolinate (rxn03366; conditional)
NADPH + O2 + H+ + L-Cysteine + Indole-3-acetaldoxime => 2 H2O + NADP + S-(Indolylmethylthiohydroximoyl)-L-cysteine (rxn12018; gapfilling)
H2O + S-(Indolylmethylthiohydroximoyl)-L-cysteine <=> NH3 + Pyruvate + H+ + Indolylmethylthiohydroximate (rxn12019; gapfilling)
UDP-glucose + H+ + Indolylmethylthiohydroximate <=> UDP + Indolylmethyl-desulfoglucosinolate (rxn11701; conditional)
3-phosphoadenylylsulfate + Indolylmethyl-desulfoglucosinolate <=> Adenosine 3-5-bisphosphate + H+ + Glucobrassicin (rxn11704; gapfilling)
H2O + Glucobrassicin <=> D-Glucose + Sulfate + H+ + S + 3-Indoleacetonitrile (rxn02865; conditional)
2 H2O + 3-Indoleacetonitrile <=> NH3 + Indoleacetate (rxn02219; conditional)
2 NADPH + 2 O2 + L-Tryptophan + 2 H+ => 3 H2O + 2 NADP + CO2 + 3-Indoleacetaldoxime (rxn14002; conditional)
3-Indoleacetaldoxime <=> H2O + 3-Indoleacetonitrile (rxn02864; conditional)
NAD + CoA + H+ + 2-Oxoadipate <=> NADH + CO2 + Glutaryl-CoA (rxn01418; conditional)
NAD + NH3 + 2-Oxoadipate <=> H2O + NADH + 2 H+ + o-Aminomuconate (rxn01421; conditional)
NADP + NH3 + 2-Oxoadipate <=> H2O + NADPH + 2 H+ + o-Aminomuconate (rxn01422; conditional)
S-Adenosyl-L-methionine + Tryptamine <=> S-Adenosyl-homocysteine + H+ + N-Methyltryptamine (rxn01565; conditional)
H+ + 5-Hydroxy-L-tryptophan => CO2 + Serotonin (rxn01948; conditional)
  requires: Aromatic-L-amino-acid decarboxylase (EC 4.1.1.28)
H2O + O2 + Serotonin => NH3 + H2O2 + 5-Hydroxyindoleacetaldehyde (rxn02081; conditional)
H2O + NAD + 5-Hydroxyindoleacetaldehyde <=> NADH + 2 H+ + 5-Hydroxyindoleacetate (rxn03354; conditional)
S-Adenosyl-L-methionine + 5-Hydroxyindoleacetate <=> S-Adenosyl-homocysteine + H+ + 5-Methoxyindoleacetate (rxn03356; conditional)
O2 + 5-Hydroxy-L-tryptophan => 5-Hydroxy-N-formylkynurenine (rxn01949; conditional)
H2O + 5-Hydroxy-N-formylkynurenine <=> Formate + H+ + 5-Hydroxykynurenine (rxn03362; conditional)
CO2 + 5-Hydroxykynurenamine <=> H+ + 5-Hydroxykynurenine (rxn03360; conditional)
  requires: Aromatic-L-amino-acid decarboxylase (EC 4.1.1.28)
O2 + 5-Hydroxykynurenamine => NH3 + H2O2 + Quinoline-4,6-diol (rxn03359; conditional)
O2 + Serotonin => Formyl-5-hydroxykynurenamine (rxn02082; conditional)
S-Adenosyl-L-methionine + Serotonin <=> S-Adenosyl-homocysteine + H+ + N-Methylserotonin (rxn02083; conditional)
Acetyl-CoA + Serotonin => CoA + H+ + N-Acetylserotonin (rxn02084; conditional)
S-Adenosyl-L-methionine + N-Acetylserotonin <=> S-Adenosyl-homocysteine + H+ + Melatonin (rxn02244; conditional)
O2 + Melatonin => Formyl-N-acetyl-5-methoxykynurenamine (rxn02592; conditional)
H2O + H+ + o-Aminomuconate <=> NH3 + 4-Oxalocrotonate (rxn02743; conditional)
H2O + NAD + 2-Aminomuconate semialdehyde <=> NADH + 3 H+ + o-Aminomuconate (rxn02744; conditional)
Indole-3-acetamide <=> H2O + 3-Indoleacetonitrile (rxn02823; conditional)
H+ + 3-Hydroxy-L-kynurenine => CO2 + 3-Hydroxykynurenamine (rxn02913; conditional)
O2 + 3-Hydroxykynurenamine => NH3 + H2O2 + Quinoline-4,8-diol (rxn03358; conditional)
2 H+ + 2-Amino-3-carboxymuconate semialdehyde => CO2 + 2-Aminomuconate semialdehyde (rxn03003; conditional)
NADPH + O2 + H+ + indol => H2O + NADP + Indoxyl (rxn11560; conditional)
H2O + O2 + 5-Hydroxyindoleacetaldehyde => H2O2 + H+ + 5-Hydroxyindoleacetate (rxn11631; conditional)
5-Methyltetrahydrofolate + Serotonin <=> Tetrahydrofolate + 5-MeOT (rxn11970; conditional)
NADPH + O2 + Tryptamine => H2O + NADP + N-Hydroxyl-tryptamine (rxn14082; conditional)
NADPH + O2 + H+ + L-Cysteine + 3-Indoleacetaldoxime => 2 H2O + NADP + S-(Indolylmethylthiohydroximoyl)-L-cysteine (rxn14354; gapfilling)